# Probable imidazolonepropionase (Amidohydrolase domain-containing 1, Amdhd1, UniProt D4AAV1)

Organism: not recorded

## Reactions catalysed
4-Imidazolone-5-propionic acid + Water => Formiminoglutamic acid